MNXR148349: ATP:hygromycin-B 7''-O-phosphotransferase

Reaction: H(+) (MNXM1) + ATP (MNXM3) + Hygromycin B (MNXM732870) = ADP (MNXM40333) + 7''-O-Phosphohygromycin (MNXM93034)
Mass and charge balanced.
Compounds:
- H(+) (MNXM1; mnx:PROTON), H, charge 1, SMILES [H+]
- ATP (MNXM3; chebi:30616), C10H12N5O13P3, charge -4, SMILES NC1=NC=NC2=C1N=CN2[C@@H]1O[C@H](COP(=O)([O-])OP(=O)([O-])OP(=O)([O-])[O-])[C@@H](O)[C@H]1O
- Hygromycin B (MNXM732870; keggC:C01925), C20H37N3O13, charge 0, SMILES CN[C@H]1C[C@@H](N)[C@H](O)[C@@H](O[C@@H]2O[C@H](CO)[C@H](O)[C@@H]3OC4(O[C@H]23)O[C@H]([C@@H](N)CO)[C@H](O)[C@H](O)[C@H]4O)[C@@H]1O
- ADP (MNXM40333; chebi:456216), C10H12N5O10P2, charge -3, SMILES NC1=NC=NC2=C1N=CN2[C@@H]1O[C@H](COP(=O)([O-])OP(=O)([O-])[O-])[C@@H](O)[C@H]1O
- 7''-O-Phosphohygromycin (MNXM93034; keggC:C03368), C20H38N3O16P, charge 0, SMILES CN[C@H]1C[C@@H](N)[C@H](O)[C@@H](O[C@@H]2O[C@H](CO)[C@H](O)[C@@H]3OC4(O[C@H]23)O[C@H]([C@@H](N)COP(=O)(O)O)[C@H](O)[C@H](O)[C@H]4O)[C@@H]1O
EC numbers: 2.7.1.119 (hygromycin-B 7''-O-kinase)

The same reaction in each source database:
- KEGG R03770 (ATP:hygromycin-B 7''-O-phosphotransferase): ATP + Hygromycin B <=> ADP + 7''-O-Phosphohygromycin
